MNXR148350: ATP:hygromycin-B 7''-O-phosphotransferase

Reaction: 2 H(+) (MNXM1) + ADP (MNXM40333) + 7''-O-Phosphohygromycin (MNXM93034) = ATP (MNXM3) + hygromycin B (MNXM732871)
Mass and charge balanced.
EC numbers: 2.7.1.119 (hygromycin-B 7''-O-kinase)

The same reaction in each source database:
- ModelSEED rxn02674 (ATP:hygromycin-B 7''-O-phosphotransferase; R03770): ATP + Hygromycin B = ADP + H+ + 7''-O-Phosphohygromycin
